Organism: Oryza sativa

Steps (the source gives no order; links and order are inferred where one step's product is used by another):

Reaction 1: Synthesis of SAM
Inputs: L-Met + H2O + ATP
Outputs: PPi + AdoMet + Pi
Location: cytosol
Catalysed by: SAM Synthase, methionine adenosyltransferase activity (EC 2.5.1.6)
Biosynthesis of S-adenosyl-Met, a precursor for MA biosyntheis, is catalyzed by S-adenosyl-Met synthetase.
Where:
  L-Met = L-methionine zwitterion
  AdoMet = S-adenosyl-L-methionine zwitterion
  SAM Synthase = any of SAM Synthase (Os01g0207300), SAM Synthase (METK3), SAM Synthase (SAM1), SAM Synthase (SAM2)
PMID: 24280375
Followed by: step 2

Reaction 2: Synthesis of nicotianamine
Inputs: AdoMet
Outputs: 5'-methylthioadenosine + nicotianamine
Location: cytosol
Catalysed by: NAS, nicotianamine synthase activity (EC 2.5.1.43)
Three rice NA synthase genes (OsNAS1, OsNAS2, OsNAS3) are expressed in cells involved in long distance transport of Fe and are differentially regulated by Fe. OsNAS1 and OsNAS2 transcripts were detected in Fe-sufficient roots but not in leaves and levels of both transcripts increased in both roots and leaves in response to Fe deficiency. OsNAS3 expression was observed in leaves but very low in Fe-sufficient roots. OsNAS3 expression is induced in roots but suppressed in leaves in response to Fe deficiency.
Where:
  5'-methylthioadenosine = 5'-S-methyl-5'-thioadenosine
  nicotianamine = (S,S,S)-nicotianamine
  NAS = any of NAS1 (Os07g0559400), NAS2, NAS3
PMID: 14617093
Followed by: step 3

Reaction 3: Amino transfer of nicotianamine
Inputs: nicotianamine + 2OG
Outputs: 3''-deamino-3''-oxonicotianamine + L-Glu
Location: cytosol
Catalysed by: NAAT (Os02g0306401), nicotianamine:2-oxoglutarate transaminase activity (EC 2.6.1.80)
Out of six NAAT genes, OsNAAT1 has nicotianamine aminotransferase activity. Strong expression of OsNAAT1 gene was observed in Fe-deficient roots and shoots as compared to Fe-sufficient conditions and in the phloem companion cells of Fe-deficient leaves.
Where:
  2OG = 2-oxoglutarate(2-)
  L-Glu = L-glutamate(1-)
PMID: 18034312, 10557244
Followed by: step 4

Reaction 4: Synthesis of DMA
Inputs: 3''-deamino-3''-oxonicotianamine + NADPH
Outputs: 2'-deoxymugineic acid + NADP+
Location: cytosol
Catalysed by: DMAS (DMAS1), 3''-deamino-3''-oxonicotianamine reductase activity (EC 1.1.1.285)
Deoxymugineic acid (DMA) is synthesized from reduction of a 3''-keto intermediate by deoxymugineic acid synthase (DMAS). DMAS gene is up-regulated under iron-deficient conditions in root tissues.
PMID: 16926158
Leads on, in another pathway, to: DMA efflux mediated by TOM2; DMA efflux mediated by TOM1

Reaction 5: Expression of DMAS
Inputs: DMAS (LOC4332187) (DNA)
Outputs: DMAS (Os03T0237100) (RNA)
Location: nucleoplasm
Positive regulators: IDEF1
Deoxymugineic acid (DMA) is synthesized from reduction of a 3''-keto intermediate by deoxymugineic acid synthase (DMAS). DMAS gene is up-regulated under iron-deficient conditions in root tissues.
PMID: 19737364, 18025467, 16926158

Reaction 6: Expression of NAS1 gene
Inputs: NAS1 (LOC4343589) (DNA)
Outputs: NAS1 (Os07T0559400) (RNA)
Location: nucleoplasm
Positive regulators: IDEF1
PMID: 19737364, 18025467, 14617093

Reaction 7: Expression of NAS2 gene
Inputs: NAS2 (LOC4332607) (DNA)
Outputs: NAS2 (Os03T0307200) (RNA)
Location: nucleoplasm
Positive regulators: IDEF1
PMID: 19737364, 18025467, 14617093

Reaction 8: Expression of NAS3 gene
Inputs: NAS3 (LOC4344361) (DNA)
Outputs: NAS3 (Os07T0689600) (RNA)
Location: nucleoplasm
Positive regulators: IDEF1
PMID: 19737364, 18025467, 14617093

Members (18): DMAS1, IDEF1, LOC4332187, LOC4332607, LOC4343589, LOC4344361, METK3, NAS2, NAS3, Os01g0207300, Os02g0306401, Os03T0237100, Os03T0307200, Os07T0559400, Os07T0689600, Os07g0559400, SAM1, SAM2

These steps make up the pathway: Mugineic acid biosynthesis
Plant Reactome R-OSA-9025754

Parent pathway: Response to iron deficiency

Rice and other graminaceous plants synthesize and secrete natural Fe chelators, mugineic acid family phytosiderophores (MAs) from their roots to solubilize Fe in the rhizosphere (Takagi 1976, Römheld and Marchner 1986; Mori 1999). Methionine serves as a precursor for biosynthesis of S-adenosylmethionine (SAM) which further synthesizes nicotianamine (NA) in both graminaceous and non-graminaceous plants. In rice, NA is converted into a 3″-keto intermediate and then deoxymugineic acid. DMAs are then secreted to the rhizosphere and solubilize rhizospheric Fe(III). NA is synthesized in all plant species and is involved in metal translocation in plants but not secreted to the rhizosphere. The genes that encode key enzymes for MA biosynthesis are SAM synthase genes, NA synthase (NAS) genes, NA aminotransferase (NAAT) and deoxymugineic acid synthase (DMAS). To meet the increased demand for methionine, the methionine cycle is vigorously induced along with the biosynthesis of MAs (Ma et al., 1995). MAs play a role in the internal distribution of iron in graminaceous plants. Endogenous MAs were detected in the shoots of barley and rice, and the amount of MAs increased dramatically under iron deficiency. Presence of DMA is observed in rice phloem and xylem sap. The genes involved in DMA biosynthesis in rice are co-expressed in phloem companion cells in roots and leaves.
PMID: 16926158, 18034312, 17951455, 21084773, 14617093, 10557244